Relations of Homo sapiens Se-methylselenocysteine in Recon X, through Pathway Commons
Pathway Commons derived these pairs by rule from the database's reactions. Any PMIDs belong to those reactions, and may not test the pair.

Se-methylselenocysteine is produced from L-adenosylselenohomocysteine.
Se-methylselenocysteine is used to produce (6S)-5,6,7,8-tetrahydrofolate(2-); L-selenocystathionine [PMID 6461656]; selenomethionine.
Se-methylselenocysteine reacts with 5-methyltetrahydrofolic acid; L-serine [PMID 6461656].